BDKRB2 (bradykinin receptor B2)
Homo sapiens, PhosphoSitePlus regulatory sites

Protein type: GPCR, family 1; Membrane protein, integral; Membrane protein, multi-pass; Receptor, GPCR
UniProt: P30411

Modified sites with a known effect (4):
- Y177 phosphorylation: GVRWAKLySLVIWGC | domain 7tm_1; TM | function: activity, induced; phosphorylation | note: this increases ERK activation when stimulated with EGF+isoproterenol+bradykinin as compared to the WT BKR2.; Mutation of both tyrosines to phenylalanines prevents Gi protein-mediated cAMP accumulation induced by bradykinin | PMID 16226010
- Y332 phosphorylation: SCLNPLVyVIVGKRF | domain 7tm_1; TM | function: molecular association, regulation; receptor internalization, altered; intracellular localization | PMID 15161928
- Y347 phosphorylation: RKKSWEVyQGVCQKG | function: activity, induced; phosphorylation | note: this increases ERK activation when stimulated with EGF+isoproterenol+bradykinin as compared to the WT BKR2.; Mutation of both tyrosines to phenylalanines prevents Gi protein-mediated cAMP accumulation induced by bradykinin | PMID 16226010
- S373 phosphorylation: SMGTLRTsISVERQI | function: receptor desensitization, altered | PMID 11517230
